Schematic model for T-cell receptor signaling
Efficient Non-Epigenetic Activation of HIV Latency through the T-Cell Receptor Signalosome. Joseph Hokello, et al. Viruses. 2020 Aug;12(8):868. PMC7472175, F1

Schematic model for T-cell receptor signaling. Engagement of the T-cell receptor (TCR)/CD3 complex by the peptide-MHC complex requires the stabilization of the TCR-peptide/MHC complex interaction by CD4 or CD8 molecules, resulting in the activation of the p56 leukocyte kinase (Lck) which phosphorylates the immunoreceptor tyrosine-based activation motifs (ITAMS) within the cytoplasmic tails of CD3-zeta (not shown), resulting in the generation and transmission of the TCR signals. Engagement of the CD28 co-receptor (not shown) present on the surface of T-cells by B7 ligands on antigen-presenting cells is required for full TCR activation. Following full TCR activation, the zeta associated protein 70 (ZAP-70) and linker of activated T-cells (LAT) are activated. Activation of ZAP-70 and LAT results in the induction of three main signal pathways, namely: the calcium–calcineurin pathway which induces nuclear factor of activated T-cells (NFAT); the protein kinase C pathway which induces nuclear factor-kappa beta (NF-κB) and the MAP kinase/ extracellular signal-regulated kinase (ERK) pathway which induces activator protein 1 (AP-1) and positive transcription elongation factor b (P-TEFb). All these transcription factors translocate into the nucleus to regulate human immunodeficiency virus (HIV) transcription.

Candidate Homo sapiens genes, from OCR of the figure and alias matching: LAT, GRB2, HEXIM1
